# Thiamine <=> N-Formyl-4-amino-5-aminomethyl-2-methylpyrimidine
KEGG reaction R11314

Equation
Thiamine <=> N-Formyl-4-amino-5-aminomethyl-2-methylpyrimidine

Compounds
* Thiamine (C00378, C12H17N4OS)
* N-Formyl-4-amino-5-aminomethyl-2-methylpyrimidine (C19872, C7H10N4O)

Substrate-product pairs
* Thiamine / N-Formyl-4-amino-5-aminomethyl-2-methylpyrimidine (RC03413)

Pathways
* Thiamine metabolism (map00730)
* Metabolic pathways (map01100)

Comment
* incomplete reaction
* non-enzymatic
